Pathway figure: Gene Expression Variability in Human Hepatic Drug Metabolizing Enzymes and Transporters.
Paper: Gene Expression Variability in Human Hepatic Drug Metabolizing Enzymes and Transporters. Lun Yang, et al. PLoS One. 2013;8(4):e60368. PMC3634068, Figure 6
Automatic matches of the figure's words to Homo sapiens gene names (unchecked): DDT, RXRA, CYP3A7, CYP2C9, CYP24A1, ALAS1, CYP2B6, ACLY, ABCC2

Caption: The figure indicates the relationship among the ten most influential DMETs and drugs (), and the most common nuclear receptors (). The Panel A indicats the CAR/RXR mediated pathways in the regulation of DMET gene expression, and the Panel B indicates the PXR/RXR mediated pathways in the regulation of DMET gene expression. Panel C lists the legends to visualize the GeneGo pathway maps.
